SynGO synapse annotation of Grm2
GO-CAM causal activity model. Organism: Rattus norvegicus.
Rationale: Figure 1,S1: Endogenous mGluR2 (GRM2) was tagged with a pH-sensitive variant of GFP using a CRISPR/Cas9-mediated knock-in approach. Super-resolution imaging of hippocampal neuronal cultures showed mGluR2 was localized both in axons and dendrites (Fig. S1A), and detected both in the axon shaft and within synaptic boutons (Fig. 1A). Co-staining with Bassoon (BSN) showed mGluR2 was localized near but not at the active zone (Fig. 1A). Figure 2,S2: Fluorescence recovery after photobleaching (FRAP) experiments showed surface-expressed mGluR2 was highly mobile and diffusely spread throughout the axon. A model for mGluRs 2 and 7 is proposed in Figure 6. Based on the known transmembrane topology of the protein, the "integral component of ... membrane" term was chosen.. Experimental description: M&M: "Dissociated hippocampal cultures from embryonic day 18 (E18) Wistar rat (Janvier Labs) brains of both genders were prepared as described previously"

Annotated activities:
1. activity of Grm2 [cell-based assay, fluorescence recovery after photobleaching, knockout, super-resolution microscopy: PMID 35511883]
   occurs in: presynaptic membrane (part of hippocampal formation) [PMID 35511883]

Gene products: Grm2